MNXR155559: Diacylglycerol acylhydrolase (18:0/16:1(9Z))

Reaction: 1,2-Diacyl-sn-glycerol(18:0/16:1(9Z)) (MNXM1091534) + H2O (WATER) = (9Z)-hexadecenoate (MNXM1107900) + 1-monoacylglycerol (18:0) (MNXM147679)
Not balanced or not checked.
Compounds:
- 1,2-Diacyl-sn-glycerol(18:0/16:1(9Z)) (MNXM1091534; biggM:12dgr1801619Z)
- H2O (WATER; mnx:WATER), H2O, charge 0, SMILES [H]O[H]
- (9Z)-hexadecenoate (MNXM1107900; chebi:32372), C16H29O2, charge -1, SMILES CCCCCC/C=C\CCCCCCCC(=O)[O-]
- 1-monoacylglycerol (18:0) (MNXM147679; biggM:mag180)

The same reaction in each source database:
- BiGG DAGAH_STC_HDE_c (Diacylglycerol acylhydrolase (18:0/16:1(9Z))): H+ + Hexadecenoate (n-C16:1) + 1-monoacylglycerol (18:0) = H2O H2O + 1,2-Diacyl-sn-glycerol(18:0/16:1(9Z))
